alpha-Man-(1->2)-alpha-Man-(1->2)-alpha-Man-(1->3)-[alpha-Man-(1->2)-alpha-Man-(1->3)-[alpha-Man-(1->2)-alpha-Man-(1->6)]-alpha-Man-(1->6)]-beta-Man-(1->4)-beta-GlcNAc-(1->4)-alpha-GlcNAc(PP-Dol) (Homo sapiens): relations recorded in Recon X
Pathway Commons derived these pairs by rule from the database's reactions. Any PMIDs belong to those reactions, and may not test the pair.

alpha-Man-(1->2)-alpha-Man-(1->2)-alpha-Man-(1->3)-[alpha-Man-(1->2)-alpha-Man-(1->3)-[alpha-Man-(1->2)-alpha-Man-(1->6)]-alpha-Man-(1->6)]-beta-Man-(1->4)-beta-GlcNAc-(1->4)-alpha-GlcNAc(PP-Dol) is produced from (alpha-D-mannosyl)7-beta-D-mannosyl-diacetylchitobiosyldiphosphodolichol; dolichyl D-mannosyl phosphate.